dimethylarsinous acid
Rattus norvegicus, Comparative Toxicogenomics Database, MeSH C472511

Dimethylarsinous acid results in increased expression of mRNA:
- Atf4, Ddit3 (PMID 22425709)

Dimethylarsinous acid results in increased phosphorylation of protein:
- Eif2ak3 (PMID 22425709)

Interactions in context:
- CAT protein results in decreased oxidation of dimethylarsinous acid (PMID 18619986)
- [CAT protein results in decreased oxidation of dimethylarsinous acid] which results in decreased chemical synthesis of Cacodylic Acid (PMID 18619986)
- Cycloheximide inhibits the reaction [dimethylarsinous acid results in increased phosphorylation of EIF2AK3 protein] (PMID 22425709)
